Enzyme: phosphoenolpyruvate guanylyltransferase
EC 2.7.7.105
Class: Transferases > Transferring phosphorus-containing groups > Nucleotidyltransferases
Systematic name: GTP:phosphoenolpyruvate guanylyltransferase
Also called: fbiD (gene name)

## Reaction
  phosphoenolpyruvate + GTP = enolpyruvoyl-2-diphospho-5'-guanosine + diphosphate

## Reactions in KEGG
  Phosphoenolpyruvate + GTP <=> Enolpyruvoyl-2-diphospho-5'-guanosine + Diphosphate (R12646)

## Substrates
  phosphoenolpyruvate; GTP

## Products
  enolpyruvoyl-2-diphospho-5'-guanosine; diphosphate

## Pathways
  Methane metabolism (map00680)
  Metabolic pathways (map01100)
  Microbial metabolism in diverse environments (map01120)

## Comment
  This enzyme is involved in the biosynthesis of coenzyme F420, a redox-active cofactor, in mycobacteria. cf. EC 2.7.7.68, 2-phospho-L-lactate guanylyltransferase and EC 2.7.7.106, 3-phospho-(R)-glycerate guanylyltransferase.

## Orthologs
  2-phospho-L-lactate/phosphoenolpyruvate guanylyltransferase (cofC, fbiD, K14941)

## History
  EC 2.7.7.105 created 2020

## References
  Bashiri G et al. A revised biosynthetic pathway for the cofactor F420 in prokaryotes. Nat Commun 10:1558 (2019) PMID:30952857
  Braga D et al. Metabolic Pathway Rerouting in Paraburkholderia rhizoxinica Evolved Long-Overlooked Derivatives of Coenzyme F420. ACS Chem Biol 14:2088-2094 (2019) PMID:31469543
